Organism: Homo sapiens

Regulation collected from pathway and interaction resources:
GRN (Progranulin) acts on [this gene product] [CellTalkDB; PMID 32103204]
ICAM1 (Intercellular adhesion molecule 1) acts on [this gene product] [Ramilowski2015; PMID 11257134]
ICAM3 (Intercellular adhesion molecule 3) acts on [this gene product] [CellPhoneDB, CellTalkDB, Fantom5, HPRD, Ramilowski2015, STRING, connectomeDB2020, iTALK; PMID 11257134]
Binding partners, no direction known: CD209 [HINT, HPRD; PMID 11384997, 33961781]; [this gene product] [HINT, HPRD; PMID 11384997, 11739956, 15195147, 15509576]; ITGAM [HPRD, SPIKE; PMID 16246332]

Intercellular roles and location: cell surface, cell surface ligand, extracellular, intracellular, ligand, plasma membrane, plasma membrane transmembrane, receptor, secreted, transmembrane, transmembrane predicted

Target: CLEC4M
Identifier: Q9H2X3
Protein name: C-type lectin domain family 4 member M